Gap junction trafficking and regulation

Organism: Homo sapiens
Source: Reactome R-HSA-157858

Gap junctions are clusters of intercellular channels connecting adjacent cells and permitting the direct exchange of ions and small molecules between cells. These channels are composed of two hemichannels, or connexons, one located on each of the two neighboring cells. Each connexon is composed of 6 trans-membrane protein subunits of the connexin (Cx) family. A gap of approximately 3 nm remains between the adjacent cell membranes, but two connexons interact and dock head-to-head in the extra-cellular space forming a tightly sealed, double-membrane intercellular channel (see Segretain and Falk, 2004). The activity of these intercellular channels is regulated, particularly by intramolecular modifications such as phosphorylation which appears to regulate connexin turnover, gap junction assembly and the opening and closure (gating) of gap junction channels.
PMID: 11146276, 17108328, 15033577, 15094346, 8665925, 15033576, 11737941, 9861669, 8522583

Part of: Membrane Trafficking
Child pathways:
- Regulation of gap junction activity
- Gap junction trafficking

Participating genes (sub-pathways included) (30): AP2M1, CLTA, CLTB, CLTC, CLTCL1, DAB2, DNM1, DNM2, GJA1, GJA10, GJA3, GJA4, GJA5, GJA8, GJA9, GJB1, GJB2, GJB3, GJB4, GJB5, GJB6, GJB7, GJC1, GJC2, GJD2, GJD3, GJD4, MYO6, SRC, TJP1
Severe acute respiratory syndrome coronavirus 2 genes: E